Outline of the HOG pathway
Osmotic Stress Signaling and Osmoadaptation in Yeasts. Stefan Hohmann. Microbiol Mol Biol Rev. 2002 Jun;66(2):300-372. PMC120784, F4

Outline of the HOG pathway. Pbs2p functions both as a scaffold and as a MAPKKK; it is not known exactly with which components of the Sho1 branch it interacts.
